One subsystem of iECH74115_1262, a genome-scale metabolic model of Escherichia coli O157:H7 str. EC4115: 12 reactions and 12 genes.

- D-Glucose 6-phosphate + NADP+ <=> 6-phospho-D-glucono-1,5-lactone + H+ + NADPH in the cytosol. Glucose 6-phosphate dehydrogenase (EC 1.1.1.363, 1.1.1.49), encoded by zwf [ECH74115_2587].
- 6-phospho-D-glucono-1,5-lactone + H2O => 6-Phospho-D-gluconate + H+ in the cytosol. 6-phosphogluconolactonase (EC 3.1.1.31), encoded by pgl [ECH74115_0870].
- 6-Phospho-D-gluconate => 2-Dehydro-3-deoxy-D-gluconate 6-phosphate + H2O in the cytosol. 6-phosphogluconate dehydratase (EC 4.2.1.12), encoded by edd [ECH74115_2586].
- 2-Dehydro-3-deoxy-D-gluconate 6-phosphate => Glyceraldehyde 3-phosphate + Pyruvate in the cytosol. 2-dehydro-3-deoxy-phosphogluconate aldolase (EC 4.1.2.14, 4.1.2.55), encoded by eda [ECH74115_2585].
- Glyceraldehyde 3-phosphate + Sedoheptulose 7-phosphate <=> D-Erythrose 4-phosphate + D-Fructose 6-phosphate in the cytosol. Transaldolase (EC 2.2.1.2), encoded by tal1 [ECH74115_3685] or tal2 [ECH74115_0009].
- Sedoheptulose 1,7-bisphosphate <=> Dihydroxyacetone phosphate + D-Erythrose 4-phosphate in the cytosol. Sedoheptulose 1,7-bisphosphate D-glyceraldehyde-3-phosphate-lyase (EC 4.1.2.13), encoded by fbaA [ECH74115_4222].
- D-Erythrose 4-phosphate + D-Xylulose 5-phosphate <=> D-Fructose 6-phosphate + Glyceraldehyde 3-phosphate in the cytosol. Transketolase (EC 2.2.1.1), encoded by tktB [ECH74115_3686].
- Alpha-D-Ribose 5-phosphate + D-Xylulose 5-phosphate <=> Glyceraldehyde 3-phosphate + Sedoheptulose 7-phosphate in the cytosol. Transketolase (EC 2.2.1.1), encoded by tktB [ECH74115_3686].
- ATP + Sedoheptulose 7-phosphate => ADP + H+ + Sedoheptulose 1,7-bisphosphate in the cytosol. Phosphofructokinase (s7p) (EC 2.7.1.11), encoded by pfkA [ECH74115_5370].
- 6-Phospho-D-gluconate + NADP+ => CO2 + NADPH + D-Ribulose 5-phosphate in the cytosol. Phosphogluconate dehydrogenase (EC 1.1.1.44, 1.1.1.351), encoded by gnd [ECH74115_2962].
- D-Ribulose 5-phosphate <=> D-Xylulose 5-phosphate in the cytosol. Ribulose 5-phosphate 3-epimerase (EC 5.1.3.1), encoded by rpe [ECH74115_4690].
- Alpha-D-Ribose 5-phosphate <=> D-Ribulose 5-phosphate in the cytosol. Ribose-5-phosphate isomerase (EC 5.3.1.6), encoded by rpiA [ECH74115_4210].

Subsystem: Pentose Phosphate Pathway